# ThiR regulon

Organism: Haloferax volcanii DS2
Source: RegPrecise 3
Regulator type: Transcription factor
Regulation mode: repressor
Size: 2 genes in 2 operons
Method: comparative genomics reconstruction; positions are relative to the first gene's start codon

Regulated operons:
Operon thi4
  Sites: TTACTACTAGGTAGTAT at -28 (score 5); GTATCACTAAGTAGTAT at -15 (score 5.3)
  thi4 (HVO_0665): Thiazole biosynthetic enzyme Thi4
Operon thiC
  Site: TTATTAACTAGTTGTAT at -30 (score 4.5)
  thiC (HVO_2154): Thiamin biosynthesis protein ThiC

Biological process: Thiamine transport; Thiamine biosynthesis
Effector: Thiamine phosphate
Regulator family: [Other]
Regulator locus tag: HVO_0662
Regulog: ThiR - Halobacteriales
